# TEAD2 (TEA domain transcription factor 2)

Organism: Homo sapiens
Source: CollecTRI2
Regulator class: DNA-binding transcription factor
Content: signed links from curated resources and from text mining of abstracts (ExTRI2); counts in brackets are statements of an increase or a decrease

Activated targets (9):
- EGFR (epidermal growth factor receptor): ExTRI2, NTNU Curated (10 up, 1 down); PMID 2768275, 3393529, 7742531, 18577466
- FGFR4 (fibroblast growth factor receptor 4): ExTRI2 (2 up, 0 down); PMID 16267055
- MADCAM1 (mucosal vascular addressin cell adhesion molecule 1): ExTRI2; PMID 9162097
- PCYT1A (phosphate cytidylyltransferase 1A, choline): ExTRI2, GEREDB, NTNU Curated (4 up, 1 down); PMID 11279002, 12642588
- SOX2 (SRY-box transcription factor 2): ExTRI2; PMID 35864972
- TFAM (transcription factor A, mitochondrial): ExTRI2; PMID 34651186
- TP53 (tumor protein p53): ExTRI2, NTNU Curated (4 up, 0 down); PMID 10446138
- YAP1 (Yes1 associated transcriptional regulator): ExTRI2; PMID 21385842
- ZYX (zyxin): ExTRI2; PMID 24554433

Repressed targets (2):
- KRT20 (keratin 20): ExTRI2; PMID 37114652
- PAX3 (paired box 3): ExTRI2, GEREDB (3 up, 1 down); PMID 14736747, 17868131

Targets with no sign in the literature, given a positive sign by the database's default rules (7):
- ANLN (anillin, actin binding protein): ExTRI2; PMID 36894036
- CD109 (CD109 molecule): ExTRI2; PMID 36907523
- FOLR1 (folate receptor alpha): ExTRI2; PMID 37269960
- KIF23 (kinesin family member 23): ExTRI2; PMID 36894036
- ME1 (malic enzyme 1): NTNU Curated; PMID 22190458
- POU5F1 (POU class 5 homeobox 1): ExTRI2, NTNU Curated; PMID 21385842
- SOX4 (SRY-box transcription factor 4): ExTRI2; PMID 28257144
